# Glycerol-3-phosphate dehydrogenase [NAD+], cytoplasmic (gene GPD1, UniProt Q5EA88, BMDBP00931) (part 2 of 47)

Organism: Bos taurus

## Pathways
Cardiolipin Biosynthesis CL(16:0/18:1(9Z)/18:1(9Z)/18:2(9Z,12Z)) (SMP0077431); Cardiolipin Biosynthesis CL(16:0/18:1(9Z)/18:1(9Z)/20:4(5Z,8Z,11Z,14Z)) (SMP0077432); Cardiolipin Biosynthesis CL(16:0/18:1(9Z)/18:1(9Z)/22:5(4Z,7Z,10Z,13Z,16Z)) (SMP0077433); Cardiolipin Biosynthesis CL(16:0/18:1(9Z)/18:1(9Z)/22:5(7Z,10Z,13Z,16Z,19Z)) (SMP0077434); Cardiolipin Biosynthesis CL(16:0/18:1(9Z)/18:1(9Z)/22:6(4Z,7Z,10Z,13Z,16Z,19Z)) (SMP0077435); Cardiolipin Biosynthesis CL(16:0/18:1(9Z)/18:2(9Z,12Z)/16:0) (SMP0077436); Cardiolipin Biosynthesis CL(16:0/18:1(9Z)/18:2(9Z,12Z)/18:1(11Z)) (SMP0077437); Cardiolipin Biosynthesis CL(16:0/18:1(9Z)/18:2(9Z,12Z)/18:1(9Z)) (SMP0077438); Cardiolipin Biosynthesis CL(16:0/18:1(9Z)/18:2(9Z,12Z)/18:2(9Z,12Z)) (SMP0077439); Cardiolipin Biosynthesis CL(16:0/18:1(9Z)/20:4(5Z,8Z,11Z,14Z)/16:0) (SMP0077440); Cardiolipin Biosynthesis CL(16:0/18:1(9Z)/20:4(5Z,8Z,11Z,14Z)/18:1(11Z)) (SMP0077441); Cardiolipin Biosynthesis CL(16:0/18:1(9Z)/20:4(5Z,8Z,11Z,14Z)/18:1(9Z)) (SMP0077442); Cardiolipin Biosynthesis CL(16:0/18:1(9Z)/20:4(5Z,8Z,11Z,14Z)/20:4(5Z,8Z,11Z,14Z)) (SMP0077443); Cardiolipin Biosynthesis CL(16:0/18:1(9Z)/22:5(4Z,7Z,10Z,13Z,16Z)/16:0) (SMP0077444); Cardiolipin Biosynthesis CL(16:0/18:1(9Z)/22:5(4Z,7Z,10Z,13Z,16Z)/18:1(11Z)) (SMP0077445); Cardiolipin Biosynthesis CL(16:0/18:1(9Z)/22:5(4Z,7Z,10Z,13Z,16Z)/18:1(9Z)) (SMP0077446); Cardiolipin Biosynthesis CL(16:0/18:1(9Z)/22:5(4Z,7Z,10Z,13Z,16Z)/22:5(4Z,7Z,10Z,13Z,16Z)) (SMP0077447); Cardiolipin Biosynthesis CL(16:0/18:1(9Z)/22:5(4Z,7Z,10Z,13Z,16Z)/22:5(7Z,10Z,13Z,16Z,19Z)) (SMP0077448); Cardiolipin Biosynthesis CL(16:0/18:1(9Z)/22:5(7Z,10Z,13Z,16Z,19Z)/16:0) (SMP0077449); Cardiolipin Biosynthesis CL(16:0/18:1(9Z)/22:5(7Z,10Z,13Z,16Z,19Z)/18:1(11Z)) (SMP0077450); Cardiolipin Biosynthesis CL(16:0/18:1(9Z)/22:5(7Z,10Z,13Z,16Z,19Z)/18:1(9Z)) (SMP0077451); Cardiolipin Biosynthesis CL(16:0/18:1(9Z)/22:5(7Z,10Z,13Z,16Z,19Z)/22:5(4Z,7Z,10Z,13Z,16Z)) (SMP0077452); Cardiolipin Biosynthesis CL(16:0/18:1(9Z)/22:5(7Z,10Z,13Z,16Z,19Z)/22:5(7Z,10Z,13Z,16Z,19Z)) (SMP0077453); Cardiolipin Biosynthesis CL(16:0/18:1(9Z)/22:6(4Z,7Z,10Z,13Z,16Z,19Z)/16:0) (SMP0077454); Cardiolipin Biosynthesis CL(16:0/18:1(9Z)/22:6(4Z,7Z,10Z,13Z,16Z,19Z)/18:1(11Z)) (SMP0077455); Cardiolipin Biosynthesis CL(16:0/18:1(9Z)/22:6(4Z,7Z,10Z,13Z,16Z,19Z)/18:1(9Z)) (SMP0077456); Cardiolipin Biosynthesis CL(16:0/18:1(9Z)/22:6(4Z,7Z,10Z,13Z,16Z,19Z)/22:6(4Z,7Z,10Z,13Z,16Z,19Z)) (SMP0077457); Cardiolipin Biosynthesis CL(16:0/18:2(9Z,12Z)/16:0/18:2(9Z,12Z)) (SMP0077458); Cardiolipin Biosynthesis CL(16:0/18:2(9Z,12Z)/16:0/20:4(5Z,8Z,11Z,14Z)) (SMP0077459); Cardiolipin Biosynthesis CL(16:0/18:2(9Z,12Z)/16:0/22:5(4Z,7Z,10Z,13Z,16Z)) (SMP0077460); Cardiolipin Biosynthesis CL(16:0/18:2(9Z,12Z)/16:0/22:5(7Z,10Z,13Z,16Z,19Z)) (SMP0077461); Cardiolipin Biosynthesis CL(16:0/18:2(9Z,12Z)/16:0/22:6(4Z,7Z,10Z,13Z,16Z,19Z)) (SMP0077462); Cardiolipin Biosynthesis CL(16:0/18:2(9Z,12Z)/16:1(9Z)/16:0) (SMP0077463); Cardiolipin Biosynthesis CL(16:0/18:2(9Z,12Z)/16:1(9Z)/16:1(9Z)) (SMP0077464); Cardiolipin Biosynthesis CL(16:0/18:2(9Z,12Z)/16:1(9Z)/18:2(9Z,12Z)) (SMP0077465); Cardiolipin Biosynthesis CL(16:0/18:2(9Z,12Z)/18:0/16:0) (SMP0077466); Cardiolipin Biosynthesis CL(16:0/18:2(9Z,12Z)/18:0/18:0) (SMP0077467); Cardiolipin Biosynthesis CL(16:0/18:2(9Z,12Z)/18:0/18:2(9Z,12Z)) (SMP0077468); Cardiolipin Biosynthesis CL(16:0/18:2(9Z,12Z)/18:1(11Z)/16:0) (SMP0077469); Cardiolipin Biosynthesis CL(16:0/18:2(9Z,12Z)/18:1(11Z)/18:1(11Z)) (SMP0077470); Cardiolipin Biosynthesis CL(16:0/18:2(9Z,12Z)/18:1(11Z)/18:1(9Z)) (SMP0077471); Cardiolipin Biosynthesis CL(16:0/18:2(9Z,12Z)/18:1(11Z)/18:2(9Z,12Z)) (SMP0077472); Cardiolipin Biosynthesis CL(16:0/18:2(9Z,12Z)/18:1(9Z)/16:0) (SMP0077473); Cardiolipin Biosynthesis CL(16:0/18:2(9Z,12Z)/18:1(9Z)/18:1(11Z)) (SMP0077474); Cardiolipin Biosynthesis CL(16:0/18:2(9Z,12Z)/18:1(9Z)/18:1(9Z)) (SMP0077475); Cardiolipin Biosynthesis CL(16:0/18:2(9Z,12Z)/18:1(9Z)/18:2(9Z,12Z)) (SMP0077476); Cardiolipin Biosynthesis CL(16:0/18:2(9Z,12Z)/18:2(9Z,12Z)/16:0) (SMP0077477); Cardiolipin Biosynthesis CL(16:0/18:2(9Z,12Z)/18:2(9Z,12Z)/16:1(9Z)) (SMP0077478); Cardiolipin Biosynthesis CL(16:0/18:2(9Z,12Z)/18:2(9Z,12Z)/18:0) (SMP0077479); Cardiolipin Biosynthesis CL(16:0/18:2(9Z,12Z)/18:2(9Z,12Z)/18:1(11Z)) (SMP0077480); Cardiolipin Biosynthesis CL(16:0/18:2(9Z,12Z)/18:2(9Z,12Z)/18:1(9Z)) (SMP0077481); Cardiolipin Biosynthesis CL(16:0/18:2(9Z,12Z)/18:2(9Z,12Z)/18:2(9Z,12Z)) (SMP0077482); Cardiolipin Biosynthesis CL(16:0/18:2(9Z,12Z)/18:2(9Z,12Z)/20:4(5Z,8Z,11Z,14Z)) (SMP0077483); Cardiolipin Biosynthesis CL(16:0/18:2(9Z,12Z)/18:2(9Z,12Z)/22:5(4Z,7Z,10Z,13Z,16Z)) (SMP0077484); Cardiolipin Biosynthesis CL(16:0/18:2(9Z,12Z)/18:2(9Z,12Z)/22:5(7Z,10Z,13Z,16Z,19Z)) (SMP0077485); Cardiolipin Biosynthesis CL(16:0/18:2(9Z,12Z)/18:2(9Z,12Z)/22:6(4Z,7Z,10Z,13Z,16Z,19Z)) (SMP0077486); Cardiolipin Biosynthesis CL(16:0/18:2(9Z,12Z)/20:4(5Z,8Z,11Z,14Z)/16:0) (SMP0077487); Cardiolipin Biosynthesis CL(16:0/18:2(9Z,12Z)/20:4(5Z,8Z,11Z,14Z)/18:2(9Z,12Z)) (SMP0077488); Cardiolipin Biosynthesis CL(16:0/18:2(9Z,12Z)/20:4(5Z,8Z,11Z,14Z)/20:4(5Z,8Z,11Z,14Z)) (SMP0077489); Cardiolipin Biosynthesis CL(16:0/18:2(9Z,12Z)/22:5(4Z,7Z,10Z,13Z,16Z)/16:0) (SMP0077490); Cardiolipin Biosynthesis CL(16:0/18:2(9Z,12Z)/22:5(4Z,7Z,10Z,13Z,16Z)/18:2(9Z,12Z)) (SMP0077491); Cardiolipin Biosynthesis CL(16:0/18:2(9Z,12Z)/22:5(4Z,7Z,10Z,13Z,16Z)/22:5(4Z,7Z,10Z,13Z,16Z)) (SMP0077492); Cardiolipin Biosynthesis CL(16:0/18:2(9Z,12Z)/22:5(4Z,7Z,10Z,13Z,16Z)/22:5(7Z,10Z,13Z,16Z,19Z)) (SMP0077493); Cardiolipin Biosynthesis CL(16:0/18:2(9Z,12Z)/22:5(7Z,10Z,13Z,16Z,19Z)/16:0) (SMP0077494); Cardiolipin Biosynthesis CL(16:0/18:2(9Z,12Z)/22:5(7Z,10Z,13Z,16Z,19Z)/18:2(9Z,12Z)) (SMP0077495); Cardiolipin Biosynthesis CL(16:0/18:2(9Z,12Z)/22:5(7Z,10Z,13Z,16Z,19Z)/22:5(4Z,7Z,10Z,13Z,16Z)) (SMP0077496); Cardiolipin Biosynthesis CL(16:0/18:2(9Z,12Z)/22:5(7Z,10Z,13Z,16Z,19Z)/22:5(7Z,10Z,13Z,16Z,19Z)) (SMP0077497); Cardiolipin Biosynthesis CL(16:0/18:2(9Z,12Z)/22:6(4Z,7Z,10Z,13Z,16Z,19Z)/16:0) (SMP0077498); Cardiolipin Biosynthesis CL(16:0/18:2(9Z,12Z)/22:6(4Z,7Z,10Z,13Z,16Z,19Z)/18:2(9Z,12Z)) (SMP0077499); Cardiolipin Biosynthesis CL(16:0/18:2(9Z,12Z)/22:6(4Z,7Z,10Z,13Z,16Z,19Z)/22:6(4Z,7Z,10Z,13Z,16Z,19Z)) (SMP0077500); Cardiolipin Biosynthesis CL(16:0/20:4(5Z,8Z,11Z,14Z)/16:0/20:4(5Z,8Z,11Z,14Z)) (SMP0077501); Cardiolipin Biosynthesis CL(16:0/20:4(5Z,8Z,11Z,14Z)/16:0/22:5(4Z,7Z,10Z,13Z,16Z)) (SMP0077502); Cardiolipin Biosynthesis CL(16:0/20:4(5Z,8Z,11Z,14Z)/16:0/22:5(7Z,10Z,13Z,16Z,19Z)) (SMP0077503); Cardiolipin Biosynthesis CL(16:0/20:4(5Z,8Z,11Z,14Z)/16:0/22:6(4Z,7Z,10Z,13Z,16Z,19Z)) (SMP0077504); Cardiolipin Biosynthesis CL(16:0/20:4(5Z,8Z,11Z,14Z)/16:1(9Z)/16:0) (SMP0077505); Cardiolipin Biosynthesis CL(16:0/20:4(5Z,8Z,11Z,14Z)/16:1(9Z)/16:1(9Z)) (SMP0077506); Cardiolipin Biosynthesis CL(16:0/20:4(5Z,8Z,11Z,14Z)/16:1(9Z)/20:4(5Z,8Z,11Z,14Z)) (SMP0077507); Cardiolipin Biosynthesis CL(16:0/20:4(5Z,8Z,11Z,14Z)/18:0/16:0) (SMP0077508); Cardiolipin Biosynthesis CL(16:0/20:4(5Z,8Z,11Z,14Z)/18:0/18:0) (SMP0077509); Cardiolipin Biosynthesis CL(16:0/20:4(5Z,8Z,11Z,14Z)/18:0/20:4(5Z,8Z,11Z,14Z)) (SMP0077510); Cardiolipin Biosynthesis CL(16:0/20:4(5Z,8Z,11Z,14Z)/18:1(11Z)/16:0) (SMP0077511); Cardiolipin Biosynthesis CL(16:0/20:4(5Z,8Z,11Z,14Z)/18:1(11Z)/18:1(11Z)) (SMP0077512); Cardiolipin Biosynthesis CL(16:0/20:4(5Z,8Z,11Z,14Z)/18:1(11Z)/18:1(9Z)) (SMP0077513); Cardiolipin Biosynthesis CL(16:0/20:4(5Z,8Z,11Z,14Z)/18:1(11Z)/20:4(5Z,8Z,11Z,14Z)) (SMP0077514); Cardiolipin Biosynthesis CL(16:0/20:4(5Z,8Z,11Z,14Z)/18:1(9Z)/16:0) (SMP0077515); Cardiolipin Biosynthesis CL(16:0/20:4(5Z,8Z,11Z,14Z)/18:1(9Z)/18:1(11Z)) (SMP0077516); Cardiolipin Biosynthesis CL(16:0/20:4(5Z,8Z,11Z,14Z)/18:1(9Z)/18:1(9Z)) (SMP0077517); Cardiolipin Biosynthesis CL(16:0/20:4(5Z,8Z,11Z,14Z)/18:1(9Z)/20:4(5Z,8Z,11Z,14Z)) (SMP0077518); Cardiolipin Biosynthesis CL(16:0/20:4(5Z,8Z,11Z,14Z)/18:2(9Z,12Z)/16:0) (SMP0077519); Cardiolipin Biosynthesis CL(16:0/20:4(5Z,8Z,11Z,14Z)/18:2(9Z,12Z)/18:2(9Z,12Z)) (SMP0077520); Cardiolipin Biosynthesis CL(16:0/20:4(5Z,8Z,11Z,14Z)/18:2(9Z,12Z)/20:4(5Z,8Z,11Z,14Z)) (SMP0077521); Cardiolipin Biosynthesis CL(16:0/20:4(5Z,8Z,11Z,14Z)/20:4(5Z,8Z,11Z,14Z)/16:0) (SMP0077522); Cardiolipin Biosynthesis CL(16:0/20:4(5Z,8Z,11Z,14Z)/20:4(5Z,8Z,11Z,14Z)/16:1(9Z)) (SMP0077523); Cardiolipin Biosynthesis CL(16:0/20:4(5Z,8Z,11Z,14Z)/20:4(5Z,8Z,11Z,14Z)/18:0) (SMP0077524); Cardiolipin Biosynthesis CL(16:0/20:4(5Z,8Z,11Z,14Z)/20:4(5Z,8Z,11Z,14Z)/18:1(11Z)) (SMP0077525); Cardiolipin Biosynthesis CL(16:0/20:4(5Z,8Z,11Z,14Z)/20:4(5Z,8Z,11Z,14Z)/18:1(9Z)) (SMP0077526); Cardiolipin Biosynthesis CL(16:0/20:4(5Z,8Z,11Z,14Z)/20:4(5Z,8Z,11Z,14Z)/18:2(9Z,12Z)) (SMP0077527); Cardiolipin Biosynthesis CL(16:0/20:4(5Z,8Z,11Z,14Z)/20:4(5Z,8Z,11Z,14Z)/20:4(5Z,8Z,11Z,14Z)) (SMP0077528); Cardiolipin Biosynthesis CL(16:0/20:4(5Z,8Z,11Z,14Z)/20:4(5Z,8Z,11Z,14Z)/22:5(4Z,7Z,10Z,13Z,16Z)) (SMP0077529); Cardiolipin Biosynthesis CL(16:0/20:4(5Z,8Z,11Z,14Z)/20:4(5Z,8Z,11Z,14Z)/22:5(7Z,10Z,13Z,16Z,19Z)) (SMP0077530); Cardiolipin Biosynthesis CL(16:0/20:4(5Z,8Z,11Z,14Z)/20:4(5Z,8Z,11Z,14Z)/22:6(4Z,7Z,10Z,13Z,16Z,19Z)) (SMP0077531); Cardiolipin Biosynthesis CL(16:0/20:4(5Z,8Z,11Z,14Z)/22:5(4Z,7Z,10Z,13Z,16Z)/16:0) (SMP0077532); Cardiolipin Biosynthesis CL(16:0/20:4(5Z,8Z,11Z,14Z)/22:5(4Z,7Z,10Z,13Z,16Z)/20:4(5Z,8Z,11Z,14Z)) (SMP0077533); Cardiolipin Biosynthesis CL(16:0/20:4(5Z,8Z,11Z,14Z)/22:5(4Z,7Z,10Z,13Z,16Z)/22:5(4Z,7Z,10Z,13Z,16Z)) (SMP0077534); Cardiolipin Biosynthesis CL(16:0/20:4(5Z,8Z,11Z,14Z)/22:5(4Z,7Z,10Z,13Z,16Z)/22:5(7Z,10Z,13Z,16Z,19Z)) (SMP0077535); Cardiolipin Biosynthesis CL(16:0/20:4(5Z,8Z,11Z,14Z)/22:5(7Z,10Z,13Z,16Z,19Z)/16:0) (SMP0077536); Cardiolipin Biosynthesis CL(16:0/20:4(5Z,8Z,11Z,14Z)/22:5(7Z,10Z,13Z,16Z,19Z)/20:4(5Z,8Z,11Z,14Z)) (SMP0077537); Cardiolipin Biosynthesis CL(16:0/20:4(5Z,8Z,11Z,14Z)/22:5(7Z,10Z,13Z,16Z,19Z)/22:5(4Z,7Z,10Z,13Z,16Z)) (SMP0077538); Cardiolipin Biosynthesis CL(16:0/20:4(5Z,8Z,11Z,14Z)/22:5(7Z,10Z,13Z,16Z,19Z)/22:5(7Z,10Z,13Z,16Z,19Z)) (SMP0077539); Cardiolipin Biosynthesis CL(16:0/20:4(5Z,8Z,11Z,14Z)/22:6(4Z,7Z,10Z,13Z,16Z,19Z)/16:0) (SMP0077540); Cardiolipin Biosynthesis CL(16:0/20:4(5Z,8Z,11Z,14Z)/22:6(4Z,7Z,10Z,13Z,16Z,19Z)/20:4(5Z,8Z,11Z,14Z)) (SMP0077541); Cardiolipin Biosynthesis CL(16:0/20:4(5Z,8Z,11Z,14Z)/22:6(4Z,7Z,10Z,13Z,16Z,19Z)/22:6(4Z,7Z,10Z,13Z,16Z,19Z)) (SMP0077542); Cardiolipin Biosynthesis CL(16:0/22:5(4Z,7Z,10Z,13Z,16Z)/16:0/22:5(4Z,7Z,10Z,13Z,16Z)) (SMP0077543); Cardiolipin Biosynthesis CL(16:0/22:5(4Z,7Z,10Z,13Z,16Z)/16:0/22:5(7Z,10Z,13Z,16Z,19Z)) (SMP0077544); Cardiolipin Biosynthesis CL(16:0/22:5(4Z,7Z,10Z,13Z,16Z)/16:0/22:6(4Z,7Z,10Z,13Z,16Z,19Z)) (SMP0077545); Cardiolipin Biosynthesis CL(16:0/22:5(4Z,7Z,10Z,13Z,16Z)/16:1(9Z)/16:0) (SMP0077546); Cardiolipin Biosynthesis CL(16:0/22:5(4Z,7Z,10Z,13Z,16Z)/16:1(9Z)/16:1(9Z)) (SMP0077547); Cardiolipin Biosynthesis CL(16:0/22:5(4Z,7Z,10Z,13Z,16Z)/16:1(9Z)/22:5(4Z,7Z,10Z,13Z,16Z)) (SMP0077548); Cardiolipin Biosynthesis CL(16:0/22:5(4Z,7Z,10Z,13Z,16Z)/16:1(9Z)/22:5(7Z,10Z,13Z,16Z,19Z)) (SMP0077549); Cardiolipin Biosynthesis CL(16:0/22:5(4Z,7Z,10Z,13Z,16Z)/18:0/16:0) (SMP0077550); Cardiolipin Biosynthesis CL(16:0/22:5(4Z,7Z,10Z,13Z,16Z)/18:0/18:0) (SMP0077551); Cardiolipin Biosynthesis CL(16:0/22:5(4Z,7Z,10Z,13Z,16Z)/18:0/22:5(4Z,7Z,10Z,13Z,16Z)) (SMP0077552); Cardiolipin Biosynthesis CL(16:0/22:5(4Z,7Z,10Z,13Z,16Z)/18:0/22:5(7Z,10Z,13Z,16Z,19Z)) (SMP0077553); Cardiolipin Biosynthesis CL(16:0/22:5(4Z,7Z,10Z,13Z,16Z)/18:1(11Z)/16:0) (SMP0077554); Cardiolipin Biosynthesis CL(16:0/22:5(4Z,7Z,10Z,13Z,16Z)/18:1(11Z)/18:1(11Z)) (SMP0077555); Cardiolipin Biosynthesis CL(16:0/22:5(4Z,7Z,10Z,13Z,16Z)/18:1(11Z)/18:1(9Z)) (SMP0077556); Cardiolipin Biosynthesis CL(16:0/22:5(4Z,7Z,10Z,13Z,16Z)/18:1(11Z)/22:5(4Z,7Z,10Z,13Z,16Z)) (SMP0077557); Cardiolipin Biosynthesis CL(16:0/22:5(4Z,7Z,10Z,13Z,16Z)/18:1(11Z)/22:5(7Z,10Z,13Z,16Z,19Z)) (SMP0077558); Cardiolipin Biosynthesis CL(16:0/22:5(4Z,7Z,10Z,13Z,16Z)/18:1(9Z)/16:0) (SMP0077559); Cardiolipin Biosynthesis CL(16:0/22:5(4Z,7Z,10Z,13Z,16Z)/18:1(9Z)/18:1(11Z)) (SMP0077560); Cardiolipin Biosynthesis CL(16:0/22:5(4Z,7Z,10Z,13Z,16Z)/18:1(9Z)/18:1(9Z)) (SMP0077561); Cardiolipin Biosynthesis CL(16:0/22:5(4Z,7Z,10Z,13Z,16Z)/18:1(9Z)/22:5(4Z,7Z,10Z,13Z,16Z)) (SMP0077562); Cardiolipin Biosynthesis CL(16:0/22:5(4Z,7Z,10Z,13Z,16Z)/18:1(9Z)/22:5(7Z,10Z,13Z,16Z,19Z)) (SMP0077563); Cardiolipin Biosynthesis CL(16:0/22:5(4Z,7Z,10Z,13Z,16Z)/18:2(9Z,12Z)/16:0) (SMP0077564); Cardiolipin Biosynthesis CL(16:0/22:5(4Z,7Z,10Z,13Z,16Z)/18:2(9Z,12Z)/18:2(9Z,12Z)) (SMP0077565); Cardiolipin Biosynthesis CL(16:0/22:5(4Z,7Z,10Z,13Z,16Z)/18:2(9Z,12Z)/22:5(4Z,7Z,10Z,13Z,16Z)) (SMP0077566); Cardiolipin Biosynthesis CL(16:0/22:5(4Z,7Z,10Z,13Z,16Z)/18:2(9Z,12Z)/22:5(7Z,10Z,13Z,16Z,19Z)) (SMP0077567); Cardiolipin Biosynthesis CL(16:0/22:5(4Z,7Z,10Z,13Z,16Z)/20:4(5Z,8Z,11Z,14Z)/16:0) (SMP0077568); Cardiolipin Biosynthesis CL(16:0/22:5(4Z,7Z,10Z,13Z,16Z)/20:4(5Z,8Z,11Z,14Z)/20:4(5Z,8Z,11Z,14Z)) (SMP0077569); Cardiolipin Biosynthesis CL(16:0/22:5(4Z,7Z,10Z,13Z,16Z)/20:4(5Z,8Z,11Z,14Z)/22:5(4Z,7Z,10Z,13Z,16Z)) (SMP0077570); Cardiolipin Biosynthesis CL(16:0/22:5(4Z,7Z,10Z,13Z,16Z)/20:4(5Z,8Z,11Z,14Z)/22:5(7Z,10Z,13Z,16Z,19Z)) (SMP0077571); Cardiolipin Biosynthesis CL(16:0/22:5(4Z,7Z,10Z,13Z,16Z)/22:5(4Z,7Z,10Z,13Z,16Z)/16:0) (SMP0077572); Cardiolipin Biosynthesis CL(16:0/22:5(4Z,7Z,10Z,13Z,16Z)/22:5(4Z,7Z,10Z,13Z,16Z)/16:1(9Z)) (SMP0077573); Cardiolipin Biosynthesis CL(16:0/22:5(4Z,7Z,10Z,13Z,16Z)/22:5(4Z,7Z,10Z,13Z,16Z)/18:0) (SMP0077574); Cardiolipin Biosynthesis CL(16:0/22:5(4Z,7Z,10Z,13Z,16Z)/22:5(4Z,7Z,10Z,13Z,16Z)/18:1(11Z)) (SMP0077575); Cardiolipin Biosynthesis CL(16:0/22:5(4Z,7Z,10Z,13Z,16Z)/22:5(4Z,7Z,10Z,13Z,16Z)/18:1(9Z)) (SMP0077576); Cardiolipin Biosynthesis CL(16:0/22:5(4Z,7Z,10Z,13Z,16Z)/22:5(4Z,7Z,10Z,13Z,16Z)/18:2(9Z,12Z)) (SMP0077577); Cardiolipin Biosynthesis CL(16:0/22:5(4Z,7Z,10Z,13Z,16Z)/22:5(4Z,7Z,10Z,13Z,16Z)/20:4(5Z,8Z,11Z,14Z)) (SMP0077578); Cardiolipin Biosynthesis CL(16:0/22:5(4Z,7Z,10Z,13Z,16Z)/22:5(4Z,7Z,10Z,13Z,16Z)/22:5(4Z,7Z,10Z,13Z,16Z)) (SMP0077579); Cardiolipin Biosynthesis CL(16:0/22:5(4Z,7Z,10Z,13Z,16Z)/22:5(4Z,7Z,10Z,13Z,16Z)/22:5(7Z,10Z,13Z,16Z,19Z)) (SMP0077580); Cardiolipin Biosynthesis CL(16:0/22:5(4Z,7Z,10Z,13Z,16Z)/22:5(4Z,7Z,10Z,13Z,16Z)/22:6(4Z,7Z,10Z,13Z,16Z,19Z)) (SMP0077581); Cardiolipin Biosynthesis CL(16:0/22:5(4Z,7Z,10Z,13Z,16Z)/22:5(7Z,10Z,13Z,16Z,19Z)/16:0) (SMP0077582); Cardiolipin Biosynthesis CL(16:0/22:5(4Z,7Z,10Z,13Z,16Z)/22:5(7Z,10Z,13Z,16Z,19Z)/16:1(9Z)) (SMP0077583); Cardiolipin Biosynthesis CL(16:0/22:5(4Z,7Z,10Z,13Z,16Z)/22:5(7Z,10Z,13Z,16Z,19Z)/18:0) (SMP0077584); Cardiolipin Biosynthesis CL(16:0/22:5(4Z,7Z,10Z,13Z,16Z)/22:5(7Z,10Z,13Z,16Z,19Z)/18:1(11Z)) (SMP0077585); Cardiolipin Biosynthesis CL(16:0/22:5(4Z,7Z,10Z,13Z,16Z)/22:5(7Z,10Z,13Z,16Z,19Z)/18:1(9Z)) (SMP0077586); Cardiolipin Biosynthesis CL(16:0/22:5(4Z,7Z,10Z,13Z,16Z)/22:5(7Z,10Z,13Z,16Z,19Z)/18:2(9Z,12Z)) (SMP0077587); Cardiolipin Biosynthesis CL(16:0/22:5(4Z,7Z,10Z,13Z,16Z)/22:5(7Z,10Z,13Z,16Z,19Z)/20:4(5Z,8Z,11Z,14Z)) (SMP0077588); Cardiolipin Biosynthesis CL(16:0/22:5(4Z,7Z,10Z,13Z,16Z)/22:5(7Z,10Z,13Z,16Z,19Z)/22:5(4Z,7Z,10Z,13Z,16Z)) (SMP0077589); Cardiolipin Biosynthesis CL(16:0/22:5(4Z,7Z,10Z,13Z,16Z)/22:5(7Z,10Z,13Z,16Z,19Z)/22:5(7Z,10Z,13Z,16Z,19Z)) (SMP0077590); Cardiolipin Biosynthesis CL(16:0/22:5(4Z,7Z,10Z,13Z,16Z)/22:5(7Z,10Z,13Z,16Z,19Z)/22:6(4Z,7Z,10Z,13Z,16Z,19Z)) (SMP0077592); Cardiolipin Biosynthesis CL(16:0/22:5(4Z,7Z,10Z,13Z,16Z)/22:6(4Z,7Z,10Z,13Z,16Z,19Z)/16:0) (SMP0077593); Cardiolipin Biosynthesis CL(16:0/22:5(4Z,7Z,10Z,13Z,16Z)/22:6(4Z,7Z,10Z,13Z,16Z,19Z)/22:5(4Z,7Z,10Z,13Z,16Z)) (SMP0077594); Cardiolipin Biosynthesis CL(16:0/22:5(4Z,7Z,10Z,13Z,16Z)/22:6(4Z,7Z,10Z,13Z,16Z,19Z)/22:5(7Z,10Z,13Z,16Z,19Z)) (SMP0077595); Cardiolipin Biosynthesis CL(16:0/22:5(4Z,7Z,10Z,13Z,16Z)/22:6(4Z,7Z,10Z,13Z,16Z,19Z)/22:6(4Z,7Z,10Z,13Z,16Z,19Z)) (SMP0077596); Cardiolipin Biosynthesis CL(16:0/22:5(7Z,10Z,13Z,16Z,19Z)/16:0/22:5(7Z,10Z,13Z,16Z,19Z)) (SMP0077597); Cardiolipin Biosynthesis CL(16:0/22:5(7Z,10Z,13Z,16Z,19Z)/16:0/22:6(4Z,7Z,10Z,13Z,16Z,19Z)) (SMP0077598); Cardiolipin Biosynthesis CL(16:0/22:5(7Z,10Z,13Z,16Z,19Z)/16:1(9Z)/16:0) (SMP0077599); Cardiolipin Biosynthesis CL(16:0/22:5(7Z,10Z,13Z,16Z,19Z)/16:1(9Z)/16:1(9Z)) (SMP0077600); Cardiolipin Biosynthesis CL(16:0/22:5(7Z,10Z,13Z,16Z,19Z)/16:1(9Z)/22:5(4Z,7Z,10Z,13Z,16Z)) (SMP0077601); Cardiolipin Biosynthesis CL(16:0/22:5(7Z,10Z,13Z,16Z,19Z)/16:1(9Z)/22:5(7Z,10Z,13Z,16Z,19Z)) (SMP0077602); Cardiolipin Biosynthesis CL(16:0/22:5(7Z,10Z,13Z,16Z,19Z)/18:0/16:0) (SMP0077603); Cardiolipin Biosynthesis CL(16:0/22:5(7Z,10Z,13Z,16Z,19Z)/18:0/18:0) (SMP0077604); Cardiolipin Biosynthesis CL(16:0/22:5(7Z,10Z,13Z,16Z,19Z)/18:0/22:5(4Z,7Z,10Z,13Z,16Z)) (SMP0077605); Cardiolipin Biosynthesis CL(16:0/22:5(7Z,10Z,13Z,16Z,19Z)/18:0/22:5(7Z,10Z,13Z,16Z,19Z)) (SMP0077606); Cardiolipin Biosynthesis CL(16:0/22:5(7Z,10Z,13Z,16Z,19Z)/18:1(11Z)/16:0) (SMP0077607); Cardiolipin Biosynthesis CL(16:0/22:5(7Z,10Z,13Z,16Z,19Z)/18:1(11Z)/18:1(11Z)) (SMP0077608); Cardiolipin Biosynthesis CL(16:0/22:5(7Z,10Z,13Z,16Z,19Z)/18:1(11Z)/18:1(9Z)) (SMP0077609); Cardiolipin Biosynthesis CL(16:0/22:5(7Z,10Z,13Z,16Z,19Z)/18:1(11Z)/22:5(4Z,7Z,10Z,13Z,16Z)) (SMP0077610); Cardiolipin Biosynthesis CL(16:0/22:5(7Z,10Z,13Z,16Z,19Z)/18:1(11Z)/22:5(7Z,10Z,13Z,16Z,19Z)) (SMP0077611); Cardiolipin Biosynthesis CL(16:0/22:5(7Z,10Z,13Z,16Z,19Z)/18:1(9Z)/16:0) (SMP0077612); Cardiolipin Biosynthesis CL(16:0/22:5(7Z,10Z,13Z,16Z,19Z)/18:1(9Z)/18:1(11Z)) (SMP0077613); Cardiolipin Biosynthesis CL(16:0/22:5(7Z,10Z,13Z,16Z,19Z)/18:1(9Z)/18:1(9Z)) (SMP0077614); Cardiolipin Biosynthesis CL(16:0/22:5(7Z,10Z,13Z,16Z,19Z)/18:1(9Z)/22:5(4Z,7Z,10Z,13Z,16Z)) (SMP0077615); Cardiolipin Biosynthesis CL(16:0/22:5(7Z,10Z,13Z,16Z,19Z)/18:1(9Z)/22:5(7Z,10Z,13Z,16Z,19Z)) (SMP0077616); Cardiolipin Biosynthesis CL(16:0/22:5(7Z,10Z,13Z,16Z,19Z)/18:2(9Z,12Z)/16:0) (SMP0077617); Cardiolipin Biosynthesis CL(16:0/22:5(7Z,10Z,13Z,16Z,19Z)/18:2(9Z,12Z)/18:2(9Z,12Z)) (SMP0077618); Cardiolipin Biosynthesis CL(16:0/22:5(7Z,10Z,13Z,16Z,19Z)/18:2(9Z,12Z)/22:5(4Z,7Z,10Z,13Z,16Z)) (SMP0077619); Cardiolipin Biosynthesis CL(16:0/22:5(7Z,10Z,13Z,16Z,19Z)/18:2(9Z,12Z)/22:5(7Z,10Z,13Z,16Z,19Z)) (SMP0077620); Cardiolipin Biosynthesis CL(16:0/22:5(7Z,10Z,13Z,16Z,19Z)/20:4(5Z,8Z,11Z,14Z)/16:0) (SMP0077621); Cardiolipin Biosynthesis CL(16:0/22:5(7Z,10Z,13Z,16Z,19Z)/20:4(5Z,8Z,11Z,14Z)/20:4(5Z,8Z,11Z,14Z)) (SMP0077622); Cardiolipin Biosynthesis CL(16:0/22:5(7Z,10Z,13Z,16Z,19Z)/20:4(5Z,8Z,11Z,14Z)/22:5(4Z,7Z,10Z,13Z,16Z)) (SMP0077623); Cardiolipin Biosynthesis CL(16:0/22:5(7Z,10Z,13Z,16Z,19Z)/20:4(5Z,8Z,11Z,14Z)/22:5(7Z,10Z,13Z,16Z,19Z)) (SMP0077624); Cardiolipin Biosynthesis CL(16:0/22:5(7Z,10Z,13Z,16Z,19Z)/22:5(4Z,7Z,10Z,13Z,16Z)/16:0) (SMP0077625); Cardiolipin Biosynthesis CL(16:0/22:5(7Z,10Z,13Z,16Z,19Z)/22:5(4Z,7Z,10Z,13Z,16Z)/16:1(9Z)) (SMP0077626); Cardiolipin Biosynthesis CL(16:0/22:5(7Z,10Z,13Z,16Z,19Z)/22:5(4Z,7Z,10Z,13Z,16Z)/18:0) (SMP0077627); Cardiolipin Biosynthesis CL(16:0/22:5(7Z,10Z,13Z,16Z,19Z)/22:5(4Z,7Z,10Z,13Z,16Z)/18:1(11Z)) (SMP0077628); Cardiolipin Biosynthesis CL(16:0/22:5(7Z,10Z,13Z,16Z,19Z)/22:5(4Z,7Z,10Z,13Z,16Z)/18:1(9Z)) (SMP0077629); Cardiolipin Biosynthesis CL(16:0/22:5(7Z,10Z,13Z,16Z,19Z)/22:5(4Z,7Z,10Z,13Z,16Z)/18:2(9Z,12Z)) (SMP0077630); Cardiolipin Biosynthesis CL(16:0/22:5(7Z,10Z,13Z,16Z,19Z)/22:5(4Z,7Z,10Z,13Z,16Z)/20:4(5Z,8Z,11Z,14Z)) (SMP0077631); Cardiolipin Biosynthesis CL(16:0/22:5(7Z,10Z,13Z,16Z,19Z)/22:5(4Z,7Z,10Z,13Z,16Z)/22:5(4Z,7Z,10Z,13Z,16Z)) (SMP0077632); Cardiolipin Biosynthesis CL(16:0/22:5(7Z,10Z,13Z,16Z,19Z)/22:5(4Z,7Z,10Z,13Z,16Z)/22:5(7Z,10Z,13Z,16Z,19Z)) (SMP0077633); Cardiolipin Biosynthesis CL(16:0/22:5(7Z,10Z,13Z,16Z,19Z)/22:5(4Z,7Z,10Z,13Z,16Z)/22:6(4Z,7Z,10Z,13Z,16Z,19Z)) (SMP0077634); Cardiolipin Biosynthesis CL(16:0/22:5(7Z,10Z,13Z,16Z,19Z)/22:5(7Z,10Z,13Z,16Z,19Z)/16:0) (SMP0077635); Cardiolipin Biosynthesis CL(16:0/22:5(7Z,10Z,13Z,16Z,19Z)/22:5(7Z,10Z,13Z,16Z,19Z)/16:1(9Z)) (SMP0077636); Cardiolipin Biosynthesis CL(16:0/22:5(7Z,10Z,13Z,16Z,19Z)/22:5(7Z,10Z,13Z,16Z,19Z)/18:0) (SMP0077637); Cardiolipin Biosynthesis CL(16:0/22:5(7Z,10Z,13Z,16Z,19Z)/22:5(7Z,10Z,13Z,16Z,19Z)/18:1(11Z)) (SMP0077638); Cardiolipin Biosynthesis CL(16:0/22:5(7Z,10Z,13Z,16Z,19Z)/22:5(7Z,10Z,13Z,16Z,19Z)/18:1(9Z)) (SMP0077639); Cardiolipin Biosynthesis CL(16:0/22:5(7Z,10Z,13Z,16Z,19Z)/22:5(7Z,10Z,13Z,16Z,19Z)/18:2(9Z,12Z)) (SMP0077640); Cardiolipin Biosynthesis CL(16:0/22:5(7Z,10Z,13Z,16Z,19Z)/22:5(7Z,10Z,13Z,16Z,19Z)/20:4(5Z,8Z,11Z,14Z)) (SMP0077641); Cardiolipin Biosynthesis CL(16:0/22:5(7Z,10Z,13Z,16Z,19Z)/22:5(7Z,10Z,13Z,16Z,19Z)/22:5(4Z,7Z,10Z,13Z,16Z)) (SMP0077642); Cardiolipin Biosynthesis CL(16:0/22:5(7Z,10Z,13Z,16Z,19Z)/22:5(7Z,10Z,13Z,16Z,19Z)/22:5(7Z,10Z,13Z,16Z,19Z)) (SMP0077643); Cardiolipin Biosynthesis CL(16:0/22:5(7Z,10Z,13Z,16Z,19Z)/22:5(7Z,10Z,13Z,16Z,19Z)/22:6(4Z,7Z,10Z,13Z,16Z,19Z)) (SMP0077644); Cardiolipin Biosynthesis CL(16:0/22:5(7Z,10Z,13Z,16Z,19Z)/22:6(4Z,7Z,10Z,13Z,16Z,19Z)/16:0) (SMP0077645); Cardiolipin Biosynthesis CL(16:0/22:5(7Z,10Z,13Z,16Z,19Z)/22:6(4Z,7Z,10Z,13Z,16Z,19Z)/22:5(4Z,7Z,10Z,13Z,16Z)) (SMP0077646); Cardiolipin Biosynthesis CL(16:0/22:5(7Z,10Z,13Z,16Z,19Z)/22:6(4Z,7Z,10Z,13Z,16Z,19Z)/22:5(7Z,10Z,13Z,16Z,19Z)) (SMP0077647); Cardiolipin Biosynthesis CL(16:0/22:5(7Z,10Z,13Z,16Z,19Z)/22:6(4Z,7Z,10Z,13Z,16Z,19Z)/22:6(4Z,7Z,10Z,13Z,16Z,19Z)) (SMP0077648); Cardiolipin Biosynthesis CL(16:0/22:6(4Z,7Z,10Z,13Z,16Z,19Z)/16:0/22:6(4Z,7Z,10Z,13Z,16Z,19Z)) (SMP0077649); Cardiolipin Biosynthesis CL(16:0/22:6(4Z,7Z,10Z,13Z,16Z,19Z)/16:1(9Z)/16:0) (SMP0077650); Cardiolipin Biosynthesis CL(16:0/22:6(4Z,7Z,10Z,13Z,16Z,19Z)/16:1(9Z)/16:1(9Z)) (SMP0077651); Cardiolipin Biosynthesis CL(16:0/22:6(4Z,7Z,10Z,13Z,16Z,19Z)/16:1(9Z)/22:6(4Z,7Z,10Z,13Z,16Z,19Z)) (SMP0077652); Cardiolipin Biosynthesis CL(16:0/22:6(4Z,7Z,10Z,13Z,16Z,19Z)/18:0/16:0) (SMP0077653); Cardiolipin Biosynthesis CL(16:0/22:6(4Z,7Z,10Z,13Z,16Z,19Z)/18:0/18:0) (SMP0077654); Cardiolipin Biosynthesis CL(16:0/22:6(4Z,7Z,10Z,13Z,16Z,19Z)/18:0/22:6(4Z,7Z,10Z,13Z,16Z,19Z)) (SMP0077655); Cardiolipin Biosynthesis CL(16:0/22:6(4Z,7Z,10Z,13Z,16Z,19Z)/18:1(11Z)/16:0) (SMP0077656); Cardiolipin Biosynthesis CL(16:0/22:6(4Z,7Z,10Z,13Z,16Z,19Z)/18:1(11Z)/18:1(11Z)) (SMP0077657); Cardiolipin Biosynthesis CL(16:0/22:6(4Z,7Z,10Z,13Z,16Z,19Z)/18:1(11Z)/18:1(9Z)) (SMP0077658); Cardiolipin Biosynthesis CL(16:0/22:6(4Z,7Z,10Z,13Z,16Z,19Z)/18:1(11Z)/22:6(4Z,7Z,10Z,13Z,16Z,19Z)) (SMP0077659); Cardiolipin Biosynthesis CL(16:0/22:6(4Z,7Z,10Z,13Z,16Z,19Z)/18:1(9Z)/16:0) (SMP0077660); Cardiolipin Biosynthesis CL(16:0/22:6(4Z,7Z,10Z,13Z,16Z,19Z)/18:1(9Z)/18:1(11Z)) (SMP0077661); Cardiolipin Biosynthesis CL(16:0/22:6(4Z,7Z,10Z,13Z,16Z,19Z)/18:1(9Z)/18:1(9Z)) (SMP0077662); Cardiolipin Biosynthesis CL(16:0/22:6(4Z,7Z,10Z,13Z,16Z,19Z)/18:1(9Z)/22:6(4Z,7Z,10Z,13Z,16Z,19Z)) (SMP0077663); Cardiolipin Biosynthesis CL(16:0/22:6(4Z,7Z,10Z,13Z,16Z,19Z)/18:2(9Z,12Z)/16:0) (SMP0077664); Cardiolipin Biosynthesis CL(16:0/22:6(4Z,7Z,10Z,13Z,16Z,19Z)/18:2(9Z,12Z)/18:2(9Z,12Z)) (SMP0077665); Cardiolipin Biosynthesis CL(16:0/22:6(4Z,7Z,10Z,13Z,16Z,19Z)/18:2(9Z,12Z)/22:6(4Z,7Z,10Z,13Z,16Z,19Z)) (SMP0077666); Cardiolipin Biosynthesis CL(16:0/22:6(4Z,7Z,10Z,13Z,16Z,19Z)/20:4(5Z,8Z,11Z,14Z)/16:0) (SMP0077667); Cardiolipin Biosynthesis CL(16:0/22:6(4Z,7Z,10Z,13Z,16Z,19Z)/20:4(5Z,8Z,11Z,14Z)/20:4(5Z,8Z,11Z,14Z)) (SMP0077668); Cardiolipin Biosynthesis CL(16:0/22:6(4Z,7Z,10Z,13Z,16Z,19Z)/20:4(5Z,8Z,11Z,14Z)/22:6(4Z,7Z,10Z,13Z,16Z,19Z)) (SMP0077669); Cardiolipin Biosynthesis CL(16:0/22:6(4Z,7Z,10Z,13Z,16Z,19Z)/22:5(4Z,7Z,10Z,13Z,16Z)/16:0) (SMP0077670); Cardiolipin Biosynthesis CL(16:0/22:6(4Z,7Z,10Z,13Z,16Z,19Z)/22:5(4Z,7Z,10Z,13Z,16Z)/22:5(4Z,7Z,10Z,13Z,16Z)) (SMP0077671)